RHEA:40199: long-chain fatty acid omega-monooxygenase

Enzyme classification: EC 1.14.14.80, long-chain fatty acid omega-monooxygenase
Equation: hexadecanoate + reduced [NADPH--hemoprotein reductase] + O2 = 16-hydroxyhexadecanoate + oxidized [NADPH--hemoprotein reductase] + H2O + H(+)
Left side:
- hexadecanoate: CHEBI:7896; formula C16H31O2, charge -1; SMILES CCCCCCCCCCCCCCCC(=O)[O-]
- reduced [NADPH--hemoprotein reductase]: GENERIC:11964; reactive part FMNH2 (CHEBI:57618)
- O2 [dioxygen]: CHEBI:15379; formula O2, charge 0; SMILES O=O
Right side:
- 16-hydroxyhexadecanoate: CHEBI:55329; formula C16H31O3, charge -1; SMILES O=C([O-])CCCCCCCCCCCCCCCO
- oxidized [NADPH--hemoprotein reductase]: GENERIC:11965; reactive part FMN (CHEBI:58210)
- H2O [water]: CHEBI:15377; formula H2O, charge 0; SMILES O
- H(+) [hydron]: CHEBI:15378; formula H, charge 1; SMILES [H+]
Reaction SMILES (left to right): CCCCCCCCCCCCCCCC(=O)[O-].CC1=C(C)C=C2C(=C1)NC1=C(NC(=O)NC1=O)N2C[C@H](O)[C@H](O)[C@H](O)COP(=O)([O-])[O-].O=O>>O=C([O-])CCCCCCCCCCCCCCCO.CC1=C(C)C=C2C(=C1)/N=C1/C(=O)[N-]C(=O)N=C1N2C[C@H](O)[C@H](O)[C@H](O)COP(=O)([O-])[O-].[H]O[H].[H+]
Status: approved, chemically balanced.
Gene Ontology function: GO:0102033 long-chain fatty acid omega-hydroxylase activity
Cross-references: MetaCyc RXN-16398; KEGG R09451
Specific form of: an omega-methyl-long-chain fatty acid + reduced [NADPH--hemoprotein reductase] + O2 = an omega-hydroxy-long-chain fatty acid + oxidized [NADPH--hemoprotein reductase] + H2O + H(+) (RHEA:56748)

Enzymes curated in Swiss-Prot (12 proteins, 5 organisms):
- Homo sapiens (Human): CYP4A11, Cytochrome P450 4A11 (Q02928; physiological direction left-to-right; experimental; PMID:10553002, PMID:10620324, PMID:1739747); CYP4V2, Cytochrome P450 4V2 (Q6ZWL3; physiological direction left-to-right; experimental; PMID:19661213); CYP4F11, Cytochrome P450 4F11 (Q9HBI6; physiological direction left-to-right; experimental; PMID:19932081, PMID:37373382)
- Rattus norvegicus (Rat): Cyp4v2, Cytochrome P450 4V2 (A2RRT9; physiological direction left-to-right; by similarity); Cyp4a10, Cytochrome P450 4A10 (P08516; physiological direction left-to-right; experimental; PMID:10620324); Cyp4a2, Cytochrome P450 4A2 (P20816; physiological direction left-to-right; experimental; PMID:10620324)
- Starmerella bombicola (Yeast) (Candida bombicola): cyp52M1, Cytochrome P450 52-M1 (B8QHP1; experimental; PMID:24242247); cyp52E3, Cytochrome P450 52-E3 (B8QHP3; experimental; PMID:24242247); cyp52N1, Cytochrome P450 52-N1 (B8QHP5; experimental; PMID:24242247)
- Mus musculus (Mouse): Cyp4a10, Cytochrome P450 4A10 (O88833; physiological direction left-to-right; by similarity); Cyp4v2, Cytochrome P450 4V2 (Q9DBW0; physiological direction left-to-right; by similarity)
- Pongo abelii (Sumatran orangutan) (Pongo pygmaeus abelii): CYP4V2, Cytochrome P450 4V2 (Q5RCN6; physiological direction left-to-right; by similarity)

Literature: PMID:19700560, PMID:24242247, PMID:10553002, PMID:19933331, PMID:19661213, PMID:37373382, PMID:19932081
